Organism: Homo sapiens

Regulation collected from pathway and interaction resources:
- AR (Androgen receptor) regulates transcription of [this gene product] [HTRIdb; PMID 20610535]

Intercellular roles and location: cell surface, ecm, extracellular, plasma membrane transmembrane, receptor, transmembrane

Target: LINGO3
Identifier: P0C6S8
Protein name: Leucine-rich repeat and immunoglobulin-like domain-containing nogo receptor-interacting protein 3